HIST1H2AG: innate immunity interactions
Curated in InnateDB. Organism: Homo sapiens.

ZSCAN20 interacts with HIST1H2AG (physical association). anti tag coimmunoprecipitation, epithelial cell, embryonic kidney cell line, PMID 26186194